Pathway figure: Steroid synthesis pathway and aromatization
Paper: Revisiting the Role of Antiandrogen Strategies in Ovarian Cancer. Dionysis Papadatos-Pastos, et al. Oncologist. 2011 Oct;16(10):1413-1421. PMC3228063, Figure 2
Text mining of the figure suggests these Homo sapiens genes: AR, CYP19A1, CYP17A1

Caption: Steroid synthesis pathway and aromatization. Abiraterone is a novel cytochrome P450 (CYP)17 inhibitor that irreversibly inhibits the generation of adrenal steroids downstream of CYP17. It suppresses the generation of both androgens and estrogens. Flutamide competes with testosterone for androgen receptors (ARs), preventing their activation. Tamoxifen is an antagonist of the estrogen receptor (ER), blocking its downstream signaling. Anastrozole and letrozole block the production of estrogens by inhibiting the enzyme aromatase.
